EC 2.7.11.24: mitogen-activated protein kinase (BRENDA) (part 7 of 24)

Activators (+) (continued):
- full activation of the MAP kinases requires dual phosphorylation of the Thr and Tyr residues in the TXY motif of the activation loop by MAP kinase kinases, p38alpha phosphorylated at both Thr180 and Tyr182 is 10-20fold more active than p38alpha phosphorylated at Thr180 only, p38alpha phosphorylation by MKK6; Mus musculus [Zhang 2008]
- increased ability of phosphorylated ERK2 to dimerize as the salt concentration is increased, ERK2 fails to dimerize in the presence of EDTA and EGTA; Homo sapiens [Wilsbacher 2006]
- inhibition of the phosphatidylserine-receptor activates ERK and TGF-beta production in vivo; Mus musculus [Otsuka 2005]
- interaction motifs, i.e. docking sites or recognition sequences, of substrates are crucial for MAPK activity, i.e. motif Leu-Xaa-Leu preceded by 3-5 basic residues, overview; Homo sapiens [Biondi 2003]
- jnk-1 is phosphorylated and activated by mitogen-activated protein kinase kinase sek-4. Activation of JNK signaling occurs under conditions of heavy metal stress; Caenorhabditis elegans [Andrusiak 2016]
- kgb-1 is phosphorylated and activated by mitogen-activated protein kinase kinase jkk-1; Caenorhabditis elegans [Andrusiak 2016]
- kgb-2 is phosphorylated and activated by mitogen-activated protein kinase kinase sek-3; Caenorhabditis elegans [Andrusiak 2016]
- lipolysaccharide induces the MAPK activation, which is inhibited by lignocaine in case of ERK and p38, but not of JNK, overview; Mus musculus [Lee 2008a]
- lipopolysaccharide, CpG oligonucleotides and recombinant trout IL-1beta induce endogenous phosphorylation of p38 in a dose-dependent manner; Salmo salar [Hansen 2007]
- mechanical strain activates ERK but not p38 MAPK. ERK1/2, but not p38 MAPK, exhibits dose-dependent FGF2-, epidermal growth factor- or sodium pervanadate-induced activation; Gallus gallus [Lewthwaite 2006]
- mechanism of p38 MAP kinase activation in vivo, coordinated and selective actions of protein kinases MKK3, MKK4, and MKK6 in response to cytokines and exposure to environmental stress are part of the regulation, overview; Mus musculus [Brancho 2003]
- no activation JNK1 by H2O2 and 4-hydroxy-2-nonenal; Mus musculus [Abidi 2008]
- no activation JNK2 by H2O2 and 4-hydroxy-2-nonenal; Mus musculus [Abidi 2008]
- osmotic stress activates Hog1. Ste11 is a MAP kinase kinase kinase upstream of Hog1. Ste50 is an adaptor protein required for the catalytic activity of Ste11; Saccharomyces cerevisiae [Hao 2008]
- osmotic stress activates Kss1. Ste11 is a MAP kinase kinase kinase upstream of Kss1. Ste50 is an adaptor protein required for the catalytic activity of Ste11; Saccharomyces cerevisiae [Hao 2008]
- oxidative stress activates the MAPKs, dexamethasone inhibits this activation; Homo sapiens [Pelaia 2003]
- p38 MAPK is activated by phosphorylation; Gallus gallus [Kong 2005]
- p38 MAPK is activated by phosphorylation. Inhibition of SCD-1 decreases the proportion of monounsaturated fatty acid-containing phospholipids and activates p38 MAPK; Mus musculus [Koeberle 2015]
- p38 MAPK needs to be activated by phosphorylation; Rattus norvegicus [Samuvel 2005]
- p38 MAPk is activated through phosphorylation by MKK3, a MAPK kinase EC 2.7.11.25; Homo sapiens [Miller 2005]
- p38 expression and activity in signaling in erythroid cells is independent of erythropoietin; Homo sapiens [Uddin 2004]
- p38 is activated by phosphorylation through kinase Src, EC 2.7.10.2, mechanical pressure on the cell induces p38alpha and beta isozyme phosphorylation, which is suppressed by PKC isozymes, EC 2.7.11.13; Homo sapiens [Hofmann 2004]
- p38 is phosphorylated and activated by MAPK kinases MEK; Homo sapiens [Ma 2014]
- p38beta is activated by proinflammatory cytokines and environmental stress; Homo sapiens [Jiang 1996]
- p38gamma is phosphorylated and activated by MAPK kinase MKK6; Homo sapiens [Maisonneuve 2016]
- pathogen-associated molecular patterns (PAMPs) are recognized by plant pattern recognition receptors to activate PAMP-triggered immunity. PAMP perception enhances phosphorylation of BES1. Flagellin perception, e.g. of Flg22, enhances BES1 phosphorylation. Enzyme MKK5 phosphorylates and activates MPK6; Arabidopsis thaliana [Kang 2015]
- pheromones can influence the phosphorylation of MAPKs, the scaffolding proteins Ste mediate MAPK function in signaling by recruitment of the kinases to reaction sites, e.g. the plasma membrane, or by concentrating and maybe also by orientating relevant reaction components, e.g. Ste5, overview; Saccharomyces cerevisiae [Schwartz 2004]
- phosphorylation activates ERK; Danio rerio [Torii 2004]
- phosphorylation activates MAPKs, PD98059 inhibits ERK1/2 phosphorylation by MEK1/2, i.e. mitogen-activated kinase-extracellular signal-regulated kinase kinase, p38 MAPK is activated in asthma patient airway cells, overview; Homo sapiens [Liu 2008b]
- phosphorylation activates the enzyme; eukaryota [Adams Joseph 2003]
- phosphorylation at Thr183 and Tyr185 activates the enzyme; Mammalia [Johnson 1996]
- phosphorylation at the activation loop residue Y185 by MKK4 activates JNK; Homo sapiens [Shaw 2008]
- phosphorylation of the enzyme by MAPK kinase MEK activates the enzyme. U0126, a specific inhibitor of MEK (MAPK kinase), blocks the activation of MAPK3/1 and subsequently of EGF-mediated downstream MAPK3/1 pathway; Ovis aries [Ni 2015]
- pmk-1 is phosphorylated and activated by mitogen-activated protein kinase kinase mkk-4. Unique upstream components activating PMK-1 induce SKN-1 activation following toxin and bacterial exposure; Caenorhabditis elegans [Andrusiak 2016]
- pmk-2 is phosphorylated and activated by mitogen-activated protein kinase kinase sek-1; Caenorhabditis elegans [Andrusiak 2016]
- pmk-3 is phosphorylated and activated by mitogen-activated protein kinase kinase mek-1; Caenorhabditis elegans [Andrusiak 2016]
- some heavy metals induce MAPK pathways in the plant; Medicago sativa [Jonak 2004]
- tert-butyl hydroperoxide, causing oxidative stress incells, induces activation of ERK and p38 MAP kinase by increased phosphorylation, MAPKs are activated in response to intracellular reactive species, MAPK signaling cascade activation mechanism, overview; Rattus norvegicus [Lee 2005]
- the ERK2 MAPK is activated by phosphorylation through MEK1 and MEK2; Mus musculus [Bardwell 2015]
- the JNK1 MAPK is activated by phosphorylation through MKK4 and MKK7; Homo sapiens [Bardwell 2015]
- the JNK2 MAPK is activated by phosphorylation through MKK4 and MKK7; Homo sapiens [Bardwell 2015]
- the MAPK pathway is also activated after exposure to ionizing radiation; Homo sapiens [Chung 2009]
- the enzyme is activated by mitogens, activation is induced by epidermal growth factor tyrosine protein kinase and nucelar growth factor tyrosine protein kinase; eukaryota [Hunter 1995]
- the enzyme is phosphorylated and activated by a mitogen-activated protein kinase kinase, GST-tagged MPK3 is activated by constitutively active MKK4 and MKK5, which cause a dual phosphorylation of the TEY motif in the activation loop; Arabidopsis thaliana [Leissing 2016]
- the enzyme is phosphorylated and activated by a mitogen-activated protein kinase kinase, GST-tagged MPK4 is activated by constitutively active MKK1 and MKK2, which cause a dual phosphorylation of the TEY motif in the activation loop; Arabidopsis thaliana [Leissing 2016]
- the enzyme is phosphorylated and activated by a mitogen-activated protein kinase kinase, GST-tagged MPK6 is activated by constitutively active MKK4 and MKK5, which cause a dual phosphorylation of the TEY motif in the activation loop; Arabidopsis thaliana [Leissing 2016]
- the factors Sprouty1 and Sprouty2 are involved in ERK regulation, mechanism, phosphorylation activates ERK; vertebrata [Torii 2004]
- the p38 MAPK is activated by phosphorylation through MKK3, MKK6, and MKK4; Homo sapiens [Bardwell 2015]
- the recombinant detagged enzyme is activated by specific phosphorylation at Thr180 and Tyr182 through recombinant GST-tagged MKK6 mutant S207E/T211E; Homo sapiens, Mus musculus [Szafranska 2005a, Szafranska 2005b]
- upon hyperosmotic stress, Hog1 is activated by phosphorylation; Saccharomyces cerevisiae [Westfall 2006]
- when expressed in KB cells, SAPK4 is activated in response to cellular stresses and pro-inflammatory cytokines; Homo sapiens [Goedert 1997]
- 12-O-tetradecanoylphorbol-13-acetate (activates ERK1 and ERK2); Mammalia [Edmunds 2004]
- abscisic acid (ABA); Zea mays [Ding 2009]
- ADAMTS4 (EC 3.4.24.82); Rattus norvegicus [Hamel 2008]
- amitriptyline (up-regulates ERK1/2 phosphorylation and activity 8fold at 0.01 mM, the addition of nor-binaltorphimine (100 nM) reduces the amitriptyline stimulatory effect by 70%); Homo sapiens, Rattus norvegicus [Onali 2010]
- angiotensin II; Bos taurus [Zhou 2009]
- arsenite (treatment of worms with arsenite, a toxic ROS-producing compound, induces a robust phosphorylation of PMK-1, induction of oxidative stress-responsive genes, and eventual lethality. Activation of PMK-1 following arsenite treatment is dependent on SEK-1 but independent of NSY-1, differing from the NSY-1/SEK-1/PMK-1 cascade used during infection and osmotic stress); Caenorhabditis elegans [Andrusiak 2016]
- beta-phorbol-13-acetate (stimulates SERT phosphorylation); Rattus norvegicus [Samuvel 2005]
- citrinin (the exposure of HEK-293 and HeLa cells to citrinin results in a dose-dependent increase in the phosphorylation of ERK1/2 and JNK); Homo sapiens [Chang 2009]
- cytokines; Homo sapiens [Goedert 1997]
- cytokines (activate); Homo sapiens [Jiang 1997]
- D-amphetamine (stimulates SERT phosphorylation); Rattus norvegicus [Samuvel 2005]
- EGF (induces phosphorylation of Smad3); Mus musculus [Matsuura 2005]
- Epidermal growth factor (MPK1 is responsive to exogenous host epidermal growth factor, which increases MPK1 phosphorylation); Echinococcus multilocularis [Spiliotis 2006]
- Epidermal growth factor (induces potent transient activation of the ERK pathway); Rattus norvegicus [Murphy 2006]
- glial cell line-derived neurotrophic factor (GDNF); Rattus norvegicus [Stamboulian 2010]
- glucocorticoids (activate p38 MAPK, e.g. by induction of activating MKK3); Homo sapiens [Miller 2005]
- hepatocyte (host hepatocytes lead to maximal induction of MPK1 phosphorylation); Echinococcus multilocularis [Spiliotis 2006]
- Insulin (causes weak activation); Rattus norvegicus [Murphy 2006]
- interleukin-1beta (activates the MAPKs, dexamethasone inhibits this activation); Homo sapiens [Pelaia 2003]
- interleukin-I; Homo sapiens [Montalban 2010]
- lipopolysaccharide; Homo sapiens [Montalban 2010]
- MEF2D (is crucial for activating phosphorylation of substrates within a transcription complex by BMK1, possibly by anchoring BMK1 to specific genes); Mammalia [Edmunds 2004]
- mitogen-activated protein kinase kinase 6 (MKK6); Homo sapiens [Hope 2009]
- MKK3 (activates); Homo sapiens [Jiang 1997]
- MKK3 (activation of p38alpha occurs through bisphosphorylation by the dual-specificity Ser/Thr MAP kinases MKK3 and MKK6 on the Thr180-Gly181-Tyr182 motif located on the activation loop); Homo sapiens [Lumeras 2009]
- MKK3 (strongly activates); Homo sapiens [Wang 1997a]
- MKK6; Homo sapiens [Naidu 2016]
- MKK6 (activates); Homo sapiens [Jiang 1997, Goedert 1997]
- MKK6 (activation of p38alpha occurs through bisphosphorylation by the dual-specificity Ser/Thr MAP kinases MKK3 and MKK6 on the Thr180-Gly181-Tyr182 motif located on the activation loop); Homo sapiens [Lumeras 2009]
- MKK6 (strongly activates); Homo sapiens [Wang 1997a]
- mycosporine-glycine (mycosporine-like amino acids shinorine, mycosporine-glycine, and porphyra are purified from Chlamydomonas hedlyei and Porphyra yezoensis activate kinase ERK and JNK, especially JNK); Homo sapiens [Choi 2015]
- N-acetylsphingosine (i.e. C2-ceramide, an intracellular mediator of apoptosis, cell-permeable N-acetylsphingosine activates mitochondrial p38 MAPK); Gallus gallus [Kong 2005]
- nerve growth factor (alters outcome of ERK signaling); Rattus norvegicus [Murphy 2006]
- neurotrophic growth factor (NGF); Rattus norvegicus [Stamboulian 2010]
- palmitate (activates p38 MAPK phosphorylation and activates it); Mus musculus [Koeberle 2015]
- phenethyl isothiocyanate (the enzyme is activated by exposure to 0.02 mM phenethyl isothiocyanate); Homo sapiens [Naidu 2016]
- porphyra (mycosporine-like amino acids shinorine, mycosporine-glycine, and porphyra are purified from Chlamydomonas hedlyei and Porphyra yezoensis activate kinase ERK and JNK, especially JNK); Homo sapiens [Choi 2015]
- Porphyromonas gingivalis supernatant; Homo sapiens [Yanti 2009]
- purvalanol (17% activation of SAPK2b/p38beta); Homo sapiens [Bain 2003]
- Ras (Ras induces phosphorylation of c-Jun by JNKs); Mus musculus, Homo sapiens [Yao 2009]
- Ras (essential for ERK activation, the three isoforms N-Ras, K-Ras and H-Ras have an important role in spatial and temporal ERK signaling); Rattus norvegicus [Murphy 2006]
- serum (host serum positively effects MPK1 phosphorylation); Echinococcus multilocularis [Spiliotis 2006]
- shinorine (mycosporine-like amino acids shinorine, mycosporine-glycine, and porphyra are purified from Chlamydomonas hedlyei and Porphyra yezoensis activate kinase ERK and JNK, especially JNK); Homo sapiens [Choi 2015]
- sodium arsenite; Salmo salar [Hansen 2007]
- sorbitol; Salmo salar [Hansen 2007]
- sorbitol (upon exposure to 1000 mM sorbitol, Hog1 is phosphorylated rapidly, with modification peaking at 10 to 20 min and then declining as cells adapt); Saccharomyces cerevisiae [Westfall 2006]
- temozolomide; Homo sapiens [Ohba 2009]
- thapsigargin (stimulates 4-5fold the expression of p44/p42); Homo sapiens [Ratner 2001]
- TNF-alpha; Homo sapiens [Soegaard-Madsen 2010]
- TNF-alpha (activates p38 MAP kinase 6fold in neutrophils); Homo sapiens [Tudan 2004]
- TNF-alpha (activates p38 MAPK mediated by protein kinases MKK3, MKK4, and MKK6, overview); Mus musculus [Brancho 2003]
- TNF-alpha (activates the MAPKs, dexamethasone inhibits this activation); Homo sapiens [Pelaia 2003]
- TNF-alpha (p38 MAP kinase is significantly activated by TNF-alpha, however, activation of ERK1/2 and JNK remain essentially unchanged. TNF-alpha-induced phosphorylation of the p38 MAP kinase is inhibited by SB203580); Homo sapiens [Lee 2008b]
- transforming growth factor-beta (i.e. TGF-beta, activates p38, butenoside inhibits this activation); Homo sapiens [Pelaia 2003]
- tumor necrosis factor-alpha; Homo sapiens [Montalban 2010]
- UV radiation (activates p38 MAPK mediated by protein kinases, overview); Mus musculus [Brancho 2003]

Inhibitors (-):
- GluR2 overexpression in U-87MG cells inhibits proliferation by inactivating extracellular signal-regulated kinase 1/2-Src phosphorylation; Homo sapiens [Beretta 2009]
- Msg5 is a MAPK phosphatase that deactivates Fus3 by dephosphorylation. Building synthetic feedback loops by dynamically regulating recruitment of modulators to the Ste5 scaffold, negative- and positive-feedback loop design, leads to activation of inhibition of the Fus3, overview; Saccharomyces cerevisiae [Bashor 2008]
- PD 98059 inhibits EGF-induced nuclear translocation of CAD; Homo sapiens [Sigoillot 2005]
- PD98059 and U0126 inhibit EGF-induced phosphorylation of Smad3; Mus musculus [Matsuura 2005]
- PD98059 inhibits EGF-induced nuclear translocation of multifunctional protein CAD; Mesocricetus auratus [Sigoillot 2005]
- PD98059 inhibits the activation of ERK1/2 with a IC50 value of 0.002 mM; PD98059 inhibits the activation of ERK1/2 with a IC50 value of 0.002 mM; Mus musculus [Kawasaki 2008]
- PKC isozymes, EC 2.7.11.13, suppress p38 activating phosphorylation under mechanical pressure of cells; Homo sapiens [Hofmann 2004]
- activity is not blocked by the pyridinyl imidazole, 4-(4-fluorophenyl)-2-2(4-hydroxyphenyl)-5-(4-pyridyl)-imidazole (identical to SB202190); Homo sapiens [Jiang 1997]
- autoregulation by a pseudosubstrate mechanism, overview; Mammalia [Kemp 1994]
- computer-aided drug design and synthesis of p38 inhibitors based on the 2-tolyl-(1,2,3-triazol-1-yl-4-carboxamide) scaffold, 2-alkylamino- and alkoxy-substituted 2-amino-1,3,4-oxadiazoles-O-alkyl benzohydroxamate esters replacements retain the desired inhibition and selectivity against MEK. Binding affinity of inhibitors to p38 is determined by a thermal denaturation assay, overview; Homo sapiens [Cogan 2008]
- downregulation of MAP kinase activity can be initiated by dephosphorylation through multiple serine/threonine phosphatases, tyrosine-specific phosphatases, and dual specificity phosphatases, i.e. MAP kinase phosphatases, leading to the formation of monophosphorylated MAP kinases; Mus musculus [Zhang 2008]
- effects of inhibitors on ATLAS technology assay, overview; Homo sapiens [Patel 2008]
- genes encoding Sef prevent dissociation of the MEK-ERK complex, thereby inhibiting translocation of ERK to the nucleus, but ERK can still signal to cytoplasmic targets; Rattus norvegicus [Murphy 2006]
- in vitro the recombinant phospholipase C-gamma1 activity is not inhibited by phosphorylation through activated ERK2; Rattus norvegicus [Buckley 2004]
- indirubin-3'-monoxime is no inhibitor of MAPK2/ERK2; Mus musculus [Bain 2003]
- inhibition of the Ca2+-dependent signaling and expression of interleukin-8 in 1HAEo cells by BAPTA/AM, verapamil, cyclosporin A, FK-506, and TEMPO, and by an anti-asialoGM1 receptor antibody; Homo sapiens [Ratner 2001]
- inhibition of the MEK-ERK pathway by either U0126 or PD98059 has no discernable effect on p38 MAPK phosphorylation, U0126 treatment also fails to modify pervanadate-induced p38 MAPK activity; Gallus gallus [Lewthwaite 2006]
- molecular mechanism of negative regulation of Ras/ERK signaling, Sef negatively regulates ERK phosphorylation by blocking dissocation of MEK and ERK; Danio rerio, vertebrata [Torii 2004]
- no inhibition by AMP and adenine; Mus musculus [Szafranska 2005b]
- no inhibition by MKK4 mutant L44I/F48K. Creation of MEK1-like, MEK2-like, MKK3-like, and MKK6-like alleles of MKK4 by changing 2 residues, L44 and F48, in the MKK4 D-site; no inhibition by MKK4 mutant L44I/F48K. Creation of MEK1-like, MEK2-like, MKK3-like, and MKK6-like alleles of MKK4 by changing 2 residues, L44 and F48, in the MKK4 D-site; Homo sapiens [Bardwell 2015]
- no inhibition by PD98059; Gallus gallus [Kong 2005]
- not inhibited by diethyldithiocarbamic acid or ethylene action, treatments with hormones JA and SA together with diethyldithiocarbamic acid can repress TIPK expression when compared to control. Plants expressing TIPK-AS reveal increased sensitivity to pathogen attack, Trichoderma preinoculation can not protect antisense plants against subsequent pathogen attack; Cucumis sativus [Shoresh 2006]
- not inhibited by the drugs SB 203580 and SB 202190; Homo sapiens [Goedert 1997]
- overexpression of PP2A or PP5 partially prevents Cd-induced activation of Erk1; overexpression of PP2A or PP5 partially prevents Cd-induced activation of Erk2; overexpression of PP2A or PP5 partially prevents Cd-induced activation of JNK; Homo sapiens, Rattus norvegicus [Chen 2008]

References:
[Hunter 1995] Hunter, T. Protein kinases and phosphatases: the yin and yang of protein phosphorylation and signaling (1995), Cell, 80, 225-236.
[Kemp 1994] Kemp, B.E.; Parker, M.W.; Hu, S.; Tiganis, T.; House, C. Substrate and pseudosubstrate interactions with protein kinases: determinants of specificity (1994), Trends Biochem. Sci., 19, 440-444.
[Johnson 1996] Johnson, L.N.; Noble, M.E.M.; Owen, D.J. Active and inactive protein kinases: structural basis for regulation (1996), Cell, 85, 149-158.
[Adams Joseph 2003] Adams Joseph, A. Activation loop phosphorylation and catalysis in protein kinases: is there functional evidence for the autoinhibitor model? (2003), Biochemistry, 42, 601-607.
[Wang 1997a] Wang, X.S.; Diener, K.; Manthey, C.L.; Wang, S.; Rosenzweig, B.; Bray, J.; Delaney, J.; Cole, C.N.; Chan-Hui, P.Y.; Mantlo, N.; Lichenstein, H.S.; Zukowski, M.; Yao, Z. Molecular cloning and characterization of a novel p38 mitogen-activated protein kinase (1997), J. Biol. Chem., 272, 23668-23674.
[Jiang 1997] Jiang, Y.; Gram, H.; Zhao, M.; New, L.; Gu, J.; Feng, L.; Di Padova, F.; Ulevitch, R.J.; Han, J. Characterization of the structure and function of the fourth member of p38 group mitogen-activated protein kinases, p38delta (1997), J. Biol. Chem., 272, 30122-30128.
[Goedert 1997] Goedert, M.; Cuenda, A.; Craxton, M.; Jakes, R.; Cohen, P. Activation of the novel stress-activated protein kinase SAPK4 by cytokines and cellular stresses is mediated by SKK3 (MKK6); comparison of its substrate specificity with that of other SAP kinases (1997), EMBO J., 16, 3563-3571.
[Jiang 1996] Jiang, Y.; Chen, C.; Li, Z.; Guo, W.; Gegner, J.A.; Lin, S.; Han, J. Characterization of the structure and function of a new mitogen-activated protein kinase (p38beta) (1996), J. Biol. Chem., 271, 17920-17926.
[Bain 2003] Bain, J.; McLauchlan, H.; Elliott, M.; Cohen, P. The specificities of protein kinase inhibitors: an update (2003), Biochem. J., 371, 199-204.
[Biondi 2003] Biondi, R.M.; Nebreda, A.R. Signalling specificity of Ser/Thr protein kinases through docking-site-mediated interactions (2003), Biochem. J., 372, 1-13.
[Ratner 2001] Ratner, A.J.; Bryan, R.; Weber, A.; Nguyen, S.; Barnes, D.; Pitt, A.; Gelber, S.; Cheung, A.; Prince, A. Cystic fibrosis pathogens activate Ca2+-dependent mitogen-activated protein kinases signaling pathways in airway epithelial cells (2001), J. Biol. Chem., 276, 19267-19275.
[Szafranska 2005a] Szafranska, A.E.; Luo, X.; Dalby, K.N. Following in vitro activation of mitogen-activated protein kinases by mass spectrometry and tryptic peptide analysis: purifying fully activated p38 mitogen-activated protein kinase alpha (2005), Anal. Biochem., 336, 1-10.
[Schwartz 2004] Schwartz, M.A.; Madhani, H.D. Principles of MAP kinase signaling specificity in Saccharomyces cerevisiae (2004), Annu. Rev. Genet., 38, 725-748.
[Hofmann 2004] Hofmann, M.; Zaper, J.; Bernd, A.; Bereiter-Hahn, J.; Kaufmann, R.; Kippenberger, S. Mechanical pressure-induced phosphorylation of p38 mitogen-activated protein kinase in epithelial cells via Src and protein kinase C (2004), Biochem. Biophys. Res. Commun., 316, 673-679.
[Matsuura 2005] Matsuura, I.; Wang, G.; He, D.; Liu, F. Identification and characterization of ERK MAP kinase phosphorylation sites in Smad3 (2005), Biochemistry, 44, 12546-12553.
[Otsuka 2005] Otsuka, M.; Goto, K.; Tsuchiya, S.; Aramaki, Y. Phosphatidylserine-specific receptor contributes to TGF-beta production in macrophages through a MAP kinase, ERK (2005), Biol. Pharm. Bull., 28, 1707-1710.
[Tudan 2004] Tudan, C.; Jackson, J.K.; Higo, T.T.; Hampong, M.; Pelech, S.L.; Burt, H.M. Calcium pyrophosphate dihydrate crystal associated induction of neutrophil activation and repression of TNF-alpha-induced apoptosis is mediated by the p38 MAP kinase (2004), Cell. Signal., 16, 211-221.
[Pelaia 2003] Pelaia, G.; Cuda, G.; Vatrella, A.; Fratto, D.; Tagliaferri, P.; Maselli, R.; Costanzo, F.S.; Marsico, S.A. Mitogen-activated protein kinases: new molecular targets for pharmacological treatment of inflammatory lung diseases (2003), Curr. Med. Chem., 2, 131-141.
[Szafranska 2005b] Szafranska, A.E.; Dalby, K.N. Kinetic mechanism for p38 MAP kinase alpha. A partial rapid-equilibrium random-order ternary-complex mechanism for the phosphorylation of a protein substrate (2005), FEBS J., 272, 4631-4645.
[Lee 2005] Lee, J.Y.; Yu, B.P.; Chung, H.Y. Activation mechanisms of endothelial NF-kappaB, IKK, and MAP kinase by tert-butyl hydroperoxide (2005), Free Radic. Res., 39, 399-409.
[Brancho 2003] Brancho, D.; Tanaka, N.; Jaeschke, A.; Ventura, J.J.; Kelkar, N.; Tanaka, Y.; Kyuuma, M.; Takeshita, T.; Flavell, R.A.; Davis, R.J. Mechanism of p38 MAP kinase activation in vivo (2003), Genes Dev., 17, 1969-1978.
[Torii 2004] Torii, S.; Nakayama, K.; Yamamoto, T.; Nishida, E. Regulatory mechanisms and function of ERK MAP kinases (2004), J. Biochem., 136, 557-561.
[Buckley 2004] Buckley, C.T.; Sekiya, F.; Kim, Y.J.; Rhee, S.G.; Caldwell, K.K. Identification of phospholipase C-gamma1 as a mitogen-activated protein kinase substrate (2004), J. Biol. Chem., 279, 41807-41814.
[Sigoillot 2005] Sigoillot, F.D.; Kotsis, D.H.; Serre, V.; Sigoillot, S.M.; Evans, D.R.; Guy, H.I. Nuclear localization and mitogen-activated protein kinase phosphorylation of the multifunctional protein CAD (2005), J. Biol. Chem., 280, 25611-25620.
[Edmunds 2004] Edmunds, J.W.; Mahadevan, L.C. MAP kinases as structural adaptors and enzymatic activators in transcription complexes (2004), J. Cell Sci., 117, 3715-3723.
[Samuvel 2005] Samuvel, D.J.; Jayanthi, L.D.; Bhat, N.R.; Ramamoorthy, S. A role for p38 mitogen-activated protein kinase in the regulation of the serotonin transporter: evidence for distinct cellular mechanisms involved in transporter surface expression (2005), J. Neurosci., 25, 29-41.
[Kong 2005] Kong, J.Y.; Klassen, S.S.; Rabkin, S.W. Ceramide activates a mitochondrial p38 mitogen-activated protein kinase: a potential mechanism for loss of mitochondrial transmembrane potential and apoptosis (2005), Mol. Cell. Biochem., 278, 39-51.
[Miller 2005] Miller, A.L.; Webb, M.S.; Copik, A.J.; Wang, Y.; Johnson, B.H.; Kumar, R.; Thompson, E.B. p38 Mitogen-activated protein kinase (MAPK) is a key mediator in glucocorticoid-induced apoptosis of lymphoid cells: correlation between p38 MAPK activation and site-specific phosphorylation of the human glucocorticoid receptor at serine 211 (2005), Mol. Endocrinol., 19, 1569-1583.
[Jonak 2004] Jonak, C.; Nakagami, H.; Hirt, H. Heavy metal stress. Activation of distinct mitogen-activated protein kinase pathways by copper and cadmium (2004), Plant Physiol., 136, 3276-3283.
[Uddin 2004] Uddin, S.; Ah-Kang, J.; Ulaszek, J.; Mahmud, D.; Wickrema, A. Differentiation stage-specific activation of p38 mitogen-activated protein kinase isoforms in primary human erythroid cells (2004), Proc. Natl. Acad. Sci. USA, 101, 147-152.
[Wilsbacher 2006] Wilsbacher, J.L.; Juang, Y.C.; Khokhlatchev, A.V.; Gallagher, E.; Binns, D.; Goldsmith, E.J.; Cobb, M.H. Characterization of mitogen-activated protein kinase (MAPK) dimers (2006), Biochemistry, 45, 13175-13182.
[Westfall 2006] Westfall, P.J.; Thorner, J. Analysis of mitogen-activated protein kinase signaling specificity in response to hyperosmotic stress: use of an analog-sensitive HOG1 allele (2006), Eukaryot. Cell, 5, 1215-1228.
[Spiliotis 2006] Spiliotis, M.; Konrad, C.; Gelmedin, V.; Tappe, D.; Brueckner, S.; Moesch, H.U.; Brehm, K. Characterisation of EmMPK1, an ERK-like MAP kinase from Echinococcus multilocularis which is activated in response to human epidermal growth factor (2006), Int. J. Parasitol., 36, 1097-1112.
[Lewthwaite 2006] Lewthwaite, J.C.; Bastow, E.R.; Lamb, K.J.; Blenis, J.; Wheeler-Jones, C.P.; Pitsillides, A.A. A specific mechanomodulatory role for p38 MAPK in embryonic joint articular surface cell MEK-ERK pathway regulation (2006), J. Biol. Chem., 281, 11011-11018.
[Hansen 2007] Hansen, T.E.; Jorgensen, J.B. Cloning and characterisation of p38 MAP kinase from Atlantic salmon A kinase important for regulating salmon TNF-2 and IL-1beta expression (2007), Mol. Immunol., 44, 3137-3146.
[Shoresh 2006] Shoresh, M.; Gal-On, A.; Leibman, D.; Chet, I. Characterization of a mitogen-activated protein kinase gene from cucumber required for trichoderma-conferred plant resistance (2006), Plant Physiol., 142, 1169-1179.
[Murphy 2006] Murphy, L.O.; Blenis, J. MAPK signal specificity: the right place at the right time (2006), Trends Biochem. Sci., 31, 268-275.
[Kawasaki 2008] Kawasaki, T.; Choudhry, M.A.; Schwacha, M.G.; Fujimi, S.; Lederer, J.A.; Bland, K.I.; Chaudry, I.H. Trauma-hemorrhage inhibits splenic dendritic cell proinflammatory cytokine production via a mitogen-activated protein kinase process (2008), Am. J. Physiol. Cell Physiol., 294, C754-C764.
[Patel 2008] Patel, R.; Lebrun, L.A.; Wang, S.; Howett, L.J.; Thompson, P.A.; Appleman, J.R.; Li, B. ATLAS - a high-throughput affinity-based screening technology for soluble proteins: technology application using p38 MAP kinase (2008), Assay Drug Dev. Technol., 6, 55-68.
[Cogan 2008] Cogan, D.A.; Aungst, R.; Breinlinger, E.C.; Fadra, T.; Goldberg, D.R.; Hao, M.H.; Kroe, R.; Moss, N.; Pargellis, C.; Qian, K.C.; Swinamer, A.D. Structure-based design and subsequent optimization of 2-tolyl-(1,2,3-triazol-1-yl-4-carboxamide) inhibitors of p38 MAP kinase (2008), Bioorg. Med. Chem. Lett., 18, 3251-3255.
[Lee 2008a] Lee, P.Y.; Tsai, P.S.; Huang, Y.H.; Huang, C.J. Inhibition of toll-like receptor-4, nuclear factor-kappaB and mitogen-activated protein kinase by lignocaine may involve voltage-sensitive sodium channels (2008), Clin. Exp. Pharmacol. Physiol., 35, 1052-1058.
[Chen 2008] Chen, L.; Liu, L.; Huang, S. Cadmium activates the mitogen-activated protein kinase (MAPK) pathway via induction of reactive oxygen species and inhibition of protein phosphatases 2A and 5 (2008), Free Radic. Biol. Med., 45, 1035-1044.
[Lee 2008b] Lee, S.J.; Park, S.S.; Lee, U.S.; Kim, W.J.; Moon, S.K. Signaling pathway for TNF-alpha-induced MMP-9 expression: Mediation through p38 MAP kinase, and inhibition by anti-cancer molecule magnolol in human urinary bladder cancer 5637 cells (2008), Int. Immunopharmacol., 8, 1821-1826.
[Liu 2008b] Liu, W.; Liang, Q.; Balzar, S.; Wenzel, S.; Gorska, M.; Alam, R. Cell-specific activation profile of extracellular signal-regulated kinase 1/2, Jun N-terminal kinase, and p38 mitogen-activated protein kinases in asthmatic airways (2008), J. Allergy Clin. Immunol., 121, 893-902.e2.
[Zhang 2008] Zhang, Y.Y.; Mei, Z.Q.; Wu, J.W.; Wang, Z.X. Enzymatic activity and substrate specificity of mitogen-activated protein kinase p38alpha in different phosphorylation states (2008), J. Biol. Chem., 283, 26591-26601.
[Hao 2008] Hao, N.; Zeng, Y.; Elston, T.C.; Dohlman, H.G. Control of MAP kinase specificity by feedback phosphorylation of a shared adaptor protein Ste50 (2008), J. Biol. Chem., 283, 33798-33802.
[Abidi 2008] Abidi, P.; Zhang, H.; Zaidi, S.M.; Shen, W.J.; Leers-Sucheta, S.; Cortez, Y.; Han, J.; Azhar, S. Oxidative stress-induced inhibition of adrenal steroidogenesis requires participation of p38 mitogen-activated protein kinase signaling pathway (2008), J. Endocrinol., 198, 193-207.
[Shaw 2008] Shaw, D.; Wang, S.M.; Villasenor, A.G.; Tsing, S.; Walter, D.; Browner, M.F.; Barnett, J.; Kuglstatter, A. The crystal structure of JNK2 reveals conformational flexibility in the MAP kinase insert and indicates its involvement in the regulation of catalytic activity (2008), J. Mol. Biol., 383, 885-893.
[Bashor 2008] Bashor, C.J.; Helman, N.C.; Yan, S.; Lim, W.A. Using engineered scaffold interactions to reshape MAP kinase pathway signaling dynamics (2008), Science, 319, 1539-1543.
[Hamel 2008] Hamel, M.G.; Ajmo, J.M.; Leonardo, C.C.; Zuo, F.; Sandy, J.D.; Gottschall, P.E. Multimodal signaling by the ADAMTSs (a disintegrin and metalloproteinase with thrombospondin motifs) promotes neurite extension (2008), Exp. Neurol., 210, 428-440.
[Chang 2009] Chang, C.H.; Yu, F.Y.; Wang, L.T.; Lin, Y.S.; Liu, B.H. Activation of ERK and JNK signaling pathways by mycotoxin citrinin in human cells (2009), Toxicol. Appl. Pharmacol., 237, 281-287.
[Yanti 2009] Yanti, H.K.; Lee, M.; Kim, D.; Hwang, J.K. Inhibitory effect of panduratin A on c-Jun N-terminal kinase and activator protein-1 signaling involved in Porphyromonas gingivalis supernatant-stimulated matrix metalloproteinase-9 expression in human oral epidermoid cells (2009), Biol. Pharm. Bull., 32, 1770-1775.
[Soegaard-Madsen 2010] Soegaard-Madsen, L.; Johansen, C.; Iversen, L.; Kragballe, K. Adalimumab therapy rapidly inhibits p38 mitogen-activated protein kinase activity in lesional psoriatic skin preceding clinical improvement (2010), Br. J. Dermatol., 162, 1216-1223.
[Chung 2009] Chung, E.J.; Brown, A.P.; Asano, H.; Mandler, M.; Burgan, W.E.; Carter, D.; Camphausen, K.; Citrin, D. In vitro and in vivo radiosensitization with AZD6244 (ARRY-142886), an inhibitor of mitogen-activated protein kinase/extracellular signal-regulated kinase 1/2 kinase (2009), Clin. Cancer Res., 15, 3050-3057.
[Beretta 2009] Beretta, F.; Bassani, S.; Binda, E.; Verpelli, C.; Bello, L.; Galli, R.; Passafaro, M. The GluR2 subunit inhibits proliferation by inactivating Src-MAPK signalling and induces apoptosis by means of caspase 3/6-dependent activation in glioma cells (2009), Eur. J. Neurosci., 30, 25-34.
[Zhou 2009] Zhou, C.H.; Wu, X.H.; Wu, Y.Q. Nobiletin, a dietary phytochemical, inhibits vascular smooth muscle cells proliferation via calcium-mediated c-Jun N-terminal kinases pathway (2009), Eur. J. Pharmacol., 615, 55-60.
[Montalban 2010] Montalban, A.G.; Boman, E.; Chang, C.D.; Ceide, S.C.; Dahl, R.; Dalesandro, D.; Delaet, N.G.; Erb, E.; Ernst, J.; Gibbs, A.; Kahl, J.; Kessler, L.; Lundstroem, J.; Miller, S.; Nakanishi, H.; Roberts, E.; Saiah, E.; Sullivan, R.; Wang, Z.; Larson, C.J. KR-003048, a potent, orally active inhibitor of p38 mitogen-activated protein kinase (2010), Eur. J. Pharmacol., 632, 93-102.
[Yao 2009] Yao, K.; Cho, Y.Y.; Bode, A.M.; Vummenthala, A.; Park, J.G.; Liu, K.; Pang, Y.P.; Dong, Z. A selective small-molecule inhibitor of c-Jun N-terminal kinase 1 (2009), FEBS Lett., 583, 2208-2212.
[Lumeras 2009] Lumeras, W.; Caturla, F.; Vidal, L.; Esteve, C.; Balague, C.; Orellana, A.; Dominguez, M.; Roca, R.; Huerta, J.M.; Godessart, N.; Vidal, B. Design, synthesis, and structure-activity relationships of aminopyridine N-oxides, a novel scaffold for the potent and selective inhibition of p38 mitogen activated protein kinase (2009), J. Med. Chem., 52, 5531-5545.
[Ohba 2009] Ohba, S.; Hirose, Y.; Kawase, T.; Sano, H. Inhibition of c-Jun N-terminal kinase enhances temozolomide-induced cytotoxicity in human glioma cells (2009), J. Neurooncol., 95, 307-316.
[Stamboulian 2010] Stamboulian, S.; Choi, J.S.; Ahn, H.S.; Chang, Y.W.; Tyrrell, L.; Black, J.A.; Waxman, S.G.; Dib-Hajj, S.D. ERK1/2 mitogen-activated protein kinase phosphorylates sodium channel Na(v)1.7 and alters its gating properties (2010), J. Neurosci., 30, 1637-1647.
[Hope 2009] Hope, H.R.; Anderson, G.D.; Burnette, B.L.; Compton, R.P.; Devraj, R.V.; Hirsch, J.L.; Keith, R.H.; Li, X.; Mbalaviele, G.; Messing, D.M.; Saabye, M.J.; Schindler, J.F.; Selness, S.R.; Stillwell, L.I.; Webb, E.G.; Zhang, J.; Monahan, J.B. Anti-inflammatory properties of a novel N-phenyl pyridinone inhibitor of p38 mitogen-activated protein kinase: preclinical-to-clinical translation (2009), J. Pharmacol. Exp. Ther., 331, 882-895.
[Onali 2010] Onali, P.; Dedoni, S.; Olianas, M.C. Direct agonist activity of tricyclic antidepressants at distinct opioid receptor subtypes (2010), J. Pharmacol. Exp. Ther., 332, 255-265.
[Ding 2009] Ding, H.; Zhang, A.; Wang, J.; Lu, R.; Zhang, H.; Zhang, J.; Jiang, M. Identity of an ABA-activated 46 kDa mitogen-activated protein kinase from Zea mays leaves: partial purification, identification and characterization (2009), Planta, 230, 239-251.
[Leissing 2016] Leissing, F.; Nomoto, M.; Bocola, M.; Schwaneberg, U.; Tada, Y.; Conrath, U.; Beckers, G.J. Substrate thiophosphorylation by Arabidopsis mitogen-activated protein kinases (2016), BMC Plant Biol., 16, 48.
[Koeberle 2015] Koeberle, A.; Pergola, C.; Shindou, H.; Koeberle, S.C.; Shimizu, T.; Laufer, S.A.; Werz, O. Role of p38 mitogen-activated protein kinase in linking stearoyl-CoA desaturase-1 activity with endoplasmic reticulum homeostasis (2015), FASEB J., 29, 2439-2449.
[Ma 2014] Ma, B.; Wells, A. The mitogen-activated protein (MAP) kinases p38 and extracellular signal-regulated kinase (ERK) are involved in hepatocyte-mediated phenotypic switching in prostate cancer cells (2014), J. Biol. Chem., 289, 11153-11161.
[Bardwell 2015] Bardwell, A.J.; Bardwell, L. Two hydrophobic residues can determine the specificity of mitogen-activated protein kinase docking interactions (2015), J. Biol. Chem., 290, 26661-26674.
[Maisonneuve 2016] Maisonneuve, P.; Caillet-Saguy, C.; Vaney, M.; Bibi-Zainab, E.; Sawyer, K.; Raynal, B.; Haouz, A.; Delepierre, M.; Lafon, M.; Cordier, F.; Wolff, N. Molecular basis of the interaction of the human protein tyrosine phosphatase non-receptor type 4 (PTPN4) with the mitogen-activated protein kinase p38gamma (2016), J. Biol. Chem., 291, 16699-16708.
[Andrusiak 2016] Andrusiak, M.G.; Jin, Y. Context specificity of stress-activated mitogen-activated protein (MAP) kinase signaling: the story as told by Caenorhabditis elegans (2016), J. Biol. Chem., 291, 7796-7804.
[Choi 2015] Choi, Y.H.; Yang, D.J.; Kulkarni, A.; Moh, S.H.; Kim, K.W. Mycosporine-like amino acids promote wound healing through focal adhesion kinase (FAK) and mitogen-activated protein kinases (MAP kinases) signaling pathway in keratinocytes (2015), Mar. Drugs, 13, 7055-7066.
[Kang 2015] Kang, S.; Yang, F.; Li, L.; Chen, H.; Chen, S.; Zhang, J. The Arabidopsis transcription factor brassinosteroid insensitive1-ethyl methanesulfonate-suppressor1 is a direct substrate of mitogen-activated protein kinase6 and regulates immunity (2015), Plant Physiol., 167, 1076-1086.
[Ni 2015] Ni, H.; Sheng, X.; Cui, X.; Gu, M.; Liu, Y.; Qi, X.; Xing, S.; Guo, Y. Epidermal growth factor-mediated mitogen-activated protein kinase3/1 pathway is conducive to in vitro maturation of sheep oocytes (2015), PLoS ONE, 10, e0120418.
[Naidu 2016] Naidu, S.; Sutherland, C.; Zhang, Y.; Risco, A.; de la Vega, L.; Caunt, C.; Hastie, C.; Lamont, D.; Torrente, L.; Chowdhry, S.; Benjamin, I.; Keyse, S.; Cuenda, A.; Dinkova-Kostovaa, A. Heat shock factor 1 is a substrate for p38 mitogen-activated protein kinases (2016), Mol. Cell. Biol., 36, 2403-2417 .